Pathway figure: A portion of the purine biosynthesis and salvage pathway rendered from YeastCyc and enriched with the annotated feature and MS/MS (*) identified compound results
Paper: Global LC/MS Metabolomics Profiling of Calcium Stressed and Immunosuppressant Drug Treated Saccharomyces cerevisiae. Stefan Jenkins, et al. Metabolites. 2013 Dec;3(4):1102-1117. PMC3937837, Figure 4
Candidate Homo sapiens genes, from OCR of the figure and alias matching: MFAP1, WDTC1, BRAP, NT5C2

Caption: A portion of the purine biosynthesis and salvage pathway rendered from YeastCyc and enriched with the annotated feature and MS/MS (*) identified compound results. Metabolites detected are highlighted in blue and accompanied by a heat strip that shows log2 normalized relative abundance as detected per treatment condition; from left to right: calcium, red; CsA, orange; FK506, yellow; wild-type, grey. Boxes indicate gene/enzyme interaction nodes, which contain the genes described, but are not depicted.
